COPS2: innate immunity interactions
Curated in InnateDB. Organism: Homo sapiens.

- COPS2 interacts with CREBBP (physical association). anti bait coimmunoprecipitation, PMID 23441852; affinity chromatography technology, PMID 23441852
- COPS2 interacts with Crebbp (physical association). two hybrid, PMID 23441852
- COPS2 interacts with IRF8 (physical association). two hybrid, PMID 10991940; pull down, PMID 10991940; anti tag coimmunoprecipitation, fibroblast, kidney, PMID 10991940; affinity chromatography technology, PMID 21903422; affinity chromatography technology, PMID 10991940
- COPS2 interacts with NEDD8 (physical association). affinity chromatography technology, PMID 21145461; affinity chromatography technology, PMID 16503656; anti tag coimmunoprecipitation, epithelial cell, embryonic kidney cell line, PMID 21145461
- COPS2 interacts with Nap1l1 (physical association). two hybrid, PMID 23441852
- COPS2 interacts with Taf12 (physical association). two hybrid, PMID 23441852
- Complex of 5 interactors (physical association). anti tag coimmunoprecipitation, epithelial cell, cervical cancer cell line, PMID 16036220
- Complex of 6 interactors (physical association). anti bait coimmunoprecipitation, T cell, T-lymphocyte cell line, PMID 19444310
- Complex of 8 interactors (physical association). chromatography technology, myeloblast, promyelocytic leukemia cell line, PMID 9535219
- Complex of 9 interactors (physical association). anti tag coimmunoprecipitation, epithelial cell, embryonic kidney cell line, PMID 21903422
- Map3k10 interacts with COPS2 (physical association). two hybrid, PMID 23441852